ZDB-PUB-190905-4
GO-CAM causal activity model. Organism: Danio rerio.
Gene products: snpha, snphb

Steps, upstream to downstream:
1. activity of snpha [PMID 31481398]
   is causally upstream of or within, positive effect (+) step 2 (maintenance of mitochondrion location) [PMID 31481398]

2. maintenance of mitochondrion location
   occurs in: axonal growth cone [PMID 31481398]

3. activity of snphb [PMID 31481398]
   is causally upstream of or within, positive effect (+) step 4 (maintenance of mitochondrion location) [PMID 31481398]

4. maintenance of mitochondrion location
   occurs in: axonal growth cone [PMID 31481398]
Other statements:
- axonal growth cone
- maintenance of mitochondrion location
- molecular_function
- snpha
- snphb
- snphb (located in axonal growth cone) [PMID 31481398]